probable permease of ABC transporter (PA0324)

Organism: Pseudomonas aeruginosa PAO1
Location: Cytoplasmic Membrane
General function: transport

Gene Ontology:
Component: membrane
Process: transport